Glycosaminoglycan degradation in an organism that the file does not name
Subsystem of Published model mus_musculus, a genome-scale metabolic model of an organism that the file does not name. It holds 14 reactions.
The model file names no subsystems; reactions are grouped by the subsystem or pathway that their identifiers have in BiGG, VMH, KEGG or MetaCyc, so a group may be only a fragment of its pathway.

- H2O + (Gal)3(GlcNAc)2(S)3 -> Sulfate + (Gal)3(GlcNAc)2(S)2 in the cytosol. N-acetyl-D-galactosamine 6-sulfate 6-sulfohydrolase, no gene assigned.
- H2O + (Gal)3(GlcNAc)2(S)2 -> D-Galactose + (Gal)2(GlcNAc)2(S)2 in the cytosol. R07807_c, no gene assigned.
- H2O + (Gal)2(GlcNAc)2(S)2 -> N-Acetyl-D-galactosamine + (Gal)2(GlcNAc)1(S)1 in the cytosol. R07810_c, no gene assigned.
- H2O + (Gal)2(GlcNAc)2(S)1 -> N-Acetyl-D-galactosamine + (Gal)2(GlcNAc)1(S)1 in the cytosol. R07809_c, no gene assigned.
- H2O -> (GlcA)2(GlcN)1(GlcNAc)1(LIdoA)1(S)4 in the cytosol. R07811, no gene assigned.
- H2O + (GlcA)2(GlcN)1(GlcNAc)1(LIdoA)1(S)4 -> Sulfate + (GlcA)2(GlcN)1(GlcNAc)1(LIdoA)1(S)3 in the cytosol. L-iduronate-2-sulfate 2-sulfohydrolase, no gene assigned.
- H2O + (GlcA)2(GlcN)1(GlcNAc)1(LIdoA)1(S)3 -> L-Iduronic acid + (GlcA)2(GlcN)1(GlcNAc)1(S)3 in the cytosol. R07813, no gene assigned.
- Acetyl-CoA + (GlcA)2(GlcN)1(GlcNAc)1(S)2 -> (GlcA)2(GlcNAc)2(S)2 in the cytosol. acetyl-CoA:heparan-alpha-D-glucosaminide N-acetyltransferase, no gene assigned.
- H2O + (GlcA)2(GlcNAc)1(S)1 -> D-Glucuronate + (GlcA)1(GlcNAc)1(S)1 in the cytosol. R07818, no gene assigned.
- H2O + (GalNAc)2(GlcA)1(LIdoA)1(S)3 -> Sulfate + (GalNAc)2(GlcA)1(LIdoA)1(S)2 in the cytosol. L-iduronate-2-sulfate 2-sulfohydrolase, no gene assigned.
- H2O + (GalNAc)2(GlcA)1(LIdoA)1(S)2 -> L-Iduronic acid + (GalNAc)2(GlcA)1(S)2 in the cytosol. R07822, no gene assigned.
- H2O + (GalNAc)2(GlcA)1(S)2 -> Sulfate + (GalNAc)2(GlcA)1(S)1 in the cytosol. N-acetyl-D-galactosamine-4-sulfate 4-sulfohydrolase, no gene assigned.
- H2O + (GalNAc)2(GlcA)1(S)1 -> N-Acetylgalactosamine + DWA-2 in the cytosol. R07824, no gene assigned.
- H2O + (GalNAc)2(GlcA)1(S)2 -> N-Acetylgalactosamine 4-sulfate + DWA-2 in the cytosol. R07825, no gene assigned.